Drug: Fidexaban (USAN/INN)
KEGG drug D04183

Properties:
* Formula: C25H24F2N6O5
* Exact mass: 526.1776
* Mol weight: 526.49

Efficacy:
* Anticoagulant, Factor Xa inhibitor

Targets:
* F10a

Pathways of the targets:
* Complement and coagulation cascades (hsa04610)

Class:
* Blood modifier agent
* DG01950  Antithrombotic agent
* DG01662  Factor Xa inhibitor

Classification:
* Drug groups > Blood modifier agent > DG01950  Antithrombotic agent > DG01662  Factor Xa inhibitor
* Target-based classification of drugs > Peptidases and inhibitors > Serine peptidases > Chymotrypsin family > F10a

Cross-references:
* CAS: 183305-24-0
* PubChem: 47206129
* PDB-CCD: Z34[PDBj]
* LigandBox: D04183
